Text mining of the figure suggests these Homo sapiens genes: VCP, CHMP2B, MTOR
Text mining of the figure suggests these Mus musculus genes: Vcp, Chmp2b, Mtor

Caption: The autophagy pathway is affected at different steps in the various types of dementias. AD is associated with a decreased expression of Beclin-1 leading to impaired autophagy initiation in addition to inhibited autophagosome degradation. PD and DLB are characterized by an increase in mTor and a decrease in Atg7 expression. These alterations are predicted to result in deficient initiation of the autophagic process, but this has not been experimentally established. Rare forms of FTD are caused by CHMP2B and VCP mutations, which lead to impaired autophagosome maturation. The HIV protein, Nef, may block autophagosome maturation by interacting with Beclin-1 leading to autophagy impairment in HIV-associated dementia. AD, Alzheimer’s disease; PD, Parkinson’s disease; DLB, Dementia with Lewy bodies; FTD, Frontotemporal dementia.
Paper: Autophagy in Dementias. Christine Lund Kragh, et al. Brain Pathol. ;22(1):99-109. PMC3243049, F3
Pathway figure: The autophagy pathway is affected at different steps in the various types of dementias
